Regulon: PurR regulon
Organism: Lactobacillus brevis ATCC 367
Source: RegPrecise 3
Regulator type: Transcription factor
Regulation mode: repressor
Size: 7 genes in 4 operons
Method: comparative genomics reconstruction; positions are relative to the first gene's start codon
Biological process: Purine metabolism
Effector: 5-phosphoribosyl 1-pyrophosphate
Regulator family: PurR
Regulator locus tag: LVIS_0474
Regulog: PurR - Lactobacillaceae

Regulated operons:
Operon purB
  Site: AAAAGCGAACTAT at -190 (score 5)
  purB (LVIS_0228): Adenylosuccinate lyase (EC 4.3.2.2)
Operon purA-guaC
  Site: AAAAGCGAACATT at -247 (score 5.3)
  purA (LVIS_0227): Adenylosuccinate synthetase (EC 6.3.4.4)
  guaC (LVIS_0226): GMP reductase (EC 1.7.1.7)
Operon pbuG
  Site: AAACACGAACAAT at -66 (score 5.6)
  pbuG (LVIS_2274): Guanine/hypoxanthine permease
Operon purR-glmU-prsA
  Site: AAACCCGAACAAT at -91 (score 5.3)
  purR (LVIS_0474): Purine metabolism transcriptional regulator PurR, PurR family
  glmU (LVIS_0475): N-acetylglucosamine-1-phosphate uridyltransferase (EC 2.7.7.23) / Glucosamine-1-phosphate N-acetyltransferase (EC 2.3.1.157)
  prsA (LVIS_0476): Ribose-phosphate pyrophosphokinase (EC 2.7.6.1)
